A KEGG ortholog group

The ortholog described above: alpha-hemoglobin-stabilizing protein
KEGG ortholog K28127
Symbol: AHSP

[Genes in model organisms]
* Homo sapiens (human): AHSP
* Mus musculus (house mouse): Ahsp
* Rattus norvegicus (rat): Ahsp
